Curated chemical-gene interactions, Comparative Toxicogenomics Database
Organism: Danio rerio

Effects on cell and tissue processes:
- [[Cadmium co-treated with [Polypropylenes results in increased abundance of Microplastics]] affects metabolic process] which results in increased abundance of the compound, in Intestines (PMID 39288879)
- [[Cadmium co-treated with [Polyvinyl Chloride results in increased abundance of Microplastics]] affects metabolic process] which results in increased abundance of the compound, in Intestines (PMID 39288879)

Compound: Guanine (MeSH D006147)
